Reaction: CO2 (MNXM13) + pyruvate (MNXM23) = H(+) (MNXM1) + oxaloacetate (MNXM46)
Mass and charge balanced.
Compounds:
- CO2 (MNXM13; chebi:16526), CO2, charge 0, SMILES O=C=O
- pyruvate (MNXM23; chebi:15361), C3H3O3, charge -1, SMILES CC(=O)C(=O)[O-]
- H(+) (MNXM1; mnx:PROTON), H, charge 1, SMILES [H+]
- oxaloacetate (MNXM46; chebi:16452), C4H2O5, charge -2, SMILES O=C([O-])CC(=O)C(=O)[O-]

The same reaction in each source database:
- BiGG: CO2 CO2 + Pyruvate = H+ + Oxaloacetate
- KEGG: Oxaloacetate <=> Pyruvate + CO2
- MetaCyc: oxaloacetate + H+ => pyruvate + CO2
- Rhea: oxaloacetate + H(+) = pyruvate + CO2
- SABIO-RK: Oxaloacetate = Pyruvate + CO2
- ModelSEED: Oxaloacetate + H+ = CO2 + Pyruvate
- VMH: h + Oxaloacetate => Pyruvate + Carbon dioxide

Names: Oxaloacetate decarboxylase; oxaloacetate carboxy-lyase (pyruvate-forming); Oxaloacetate carboxy-lyase; R00217; oxalacetic acid decarboxylase; oxalate beta-decarboxylase; oxaloacetate beta-decarboxylase; oxaloacetate carboxy-lyase; oxaloacetate decarboxylase; oxaloacetate decarboxylate; malate dehydrogenase (oxaloacetate-decarboxylating); malate dehydrogenase (oxaloacetate-decarboxylating) (NADP(+)); phosphoenolpyruvate carboxykinase (GTP); 4-hydroxy-2-oxoheptanedioate aldolase; 4-hydroxy-2-oxoglutarate aldolase; 4-hydroxy-4-methyl-2-oxoglutarate aldolase; 4-hydroxy-2-oxovalerate aldolase; cystathionine gamma-lyase
EC numbers: 1.1.1.38 (malate dehydrogenase (oxaloacetate-decarboxylating)); 1.1.1.40 (malate dehydrogenase (oxaloacetate-decarboxylating) (NADP(+))); 4.1.1.112 (oxaloacetate decarboxylase); 4.1.1.3 (Transferred entry: 4.1.1.112 and 7.2.4.2); 4.1.1.32 (phosphoenolpyruvate carboxykinase (GTP)); 4.1.2.52 (4-hydroxy-2-oxoheptanedioate aldolase); 4.1.3.16 (4-hydroxy-2-oxoglutarate aldolase); 4.1.3.17 (4-hydroxy-4-methyl-2-oxoglutarate aldolase); 4.1.3.39 (4-hydroxy-2-oxovalerate aldolase); 4.4.1.1 (cystathionine gamma-lyase)
Source identifiers: BiGG OAADC, BiGG OAADCm, KEGG R00217, MetaCyc OXALODECARB-RXN, Rhea 15641, SABIO-RK 149, ModelSEED rxn00162, VMH OAADC
MetaNetX MNXR102097
